Organism: Escherichia coli K-12 MG1655
Location: Cytoplasm (Potential)
General function: Involved in transporter activity
Specific function: The phosphoenolpyruvate-dependent sugar phosphotransferase system (sugar PTS), a major carbohydrate active -transport system, catalyzes the phosphorylation of incoming sugar substrates concomitantly with their translocation across the cell membrane. This system is involved in galactitol transport

## Reactions
Protein N(pi)-phospho-L-histidine + Sugar <=> Protein histidine + Sugar phosphate (R03076)
Protein EIIA N(pi)-phospho-L-histidine + protein EIIB => protein EIIA + protein EIIB N(pi)-phospho-L-histidine/cysteine
Galactitol + Protein N(pi)-phospho-L-histidine <=> Galactitol 1-phosphate + Protein histidine
Galactitol + HPr - phosphorylated => Galactose 1-phosphate + HPr

## Pathways
Amino sugar and nucleotide sugar metabolism (ec00520); Ascorbate and aldarate metabolism (ec00053); Fructose and mannose metabolism (ec00051); Galactose metabolism (ec00052); Glycolysis / Gluconeogenesis (ec00010); Metabolic pathways (eco01100); Microbial metabolism in diverse environments (ec01120); Pentose phosphate pathway (ec00030); Starch and sucrose metabolism (ec00500)

## Metabolites
Galactitol; Galactitol 1-phosphate; Galactose 1-phosphate; Phosphoenolpyruvic acid; Pyruvic acid

## Gene Ontology
Function: cation transmembrane transporter activity; cation:sugar symporter activity; ion transmembrane transporter activity; solute:cation symporter activity; substrate-specific transmembrane transporter activity; sugar:hydrogen symporter activity; transmembrane transporter activity; transporter activity
Process: carbohydrate transport; establishment of localization; phosphoenolpyruvate-dependent sugar phosphotransferase system; transport

## References
PMID 9278503, PMID 16738553, PMID 7772602

Protein: Galactitol-specific phosphotransferase enzyme IIA component (gatA, b2094, UniProt P69828); also called EIIA-Gat, PTS system galactitol-specific EIIA component